Organism: Methanothermobacter thermautotrophicus (strain ATCC 29096 / DSM 1053 / JCM 10044 / NBRC 100330 / Delta H) (Methanobacterium thermoautotrophicum)

Sub-pathway: (S)-dihydroorotate from bicarbonate
Step 1 of 3: Carbamoyl phosphate synthase small chain, gene carA (MTH_998), UniProt O27079, EC 6.3.5.5
  hydrogencarbonate + L-glutamine + 2 ATP + H2O = carbamoyl phosphate + L-glutamate + 2 ADP + phosphate + 2 H(+) [RHEA:18633]
  L-glutamine + H2O = L-glutamate + NH4(+) [RHEA:15889]
  Function: Small subunit of the glutamine-dependent carbamoyl phosphate synthetase (CPSase). CPSase catalyzes the formation of carbamoyl phosphate from the ammonia moiety of glutamine, carbonate, and phosphate donated by ATP, constituting the first step of 2 biosynthetic pathways, one leading to arginine and/or urea and the other to pyrimidine nucleotides. The small subunit (glutamine amidotransferase) binds and cleaves glutamine to supply the large subunit with the substrate ammonia.
  Evidence for the pathway: by sequence model
Step 1 of 3: Carbamoyl phosphate synthase large chain, gene carB (MTH_996/MTH_997), UniProt O27077, EC 6.3.4.16, 6.3.5.5
  hydrogencarbonate + L-glutamine + 2 ATP + H2O = carbamoyl phosphate + L-glutamate + 2 ADP + phosphate + 2 H(+) [RHEA:18633]
  hydrogencarbonate + NH4(+) + 2 ATP = carbamoyl phosphate + 2 ADP + phosphate + 2 H(+) [RHEA:18029]
  Cofactors: Mg(2+), Mn(2+)
  Evidence for the pathway: by sequence model
Step 2 of 3: Aspartate carbamoyltransferase catalytic subunit, gene pyrB (MTH_1413), UniProt O27464, EC 2.1.3.2
  carbamoyl phosphate + L-aspartate = N-carbamoyl-L-aspartate + phosphate + H(+) [RHEA:20013]
  Evidence for the pathway: by sequence model
Step 3 of 3: Dihydroorotase, gene pyrC (MTH_1127), UniProt O27199, EC 3.5.2.3
  (S)-dihydroorotate + H2O = N-carbamoyl-L-aspartate + H(+) [RHEA:24296]
  Cofactors: Zn(2+)
  Function: Catalyzes the reversible cyclization of carbamoyl aspartate to dihydroorotate.
  Evidence for the pathway: by sequence model

Sub-pathway: orotate from (S)-dihydroorotate (NAD(+) route)
Step 1 of 1: Dihydroorotate dehydrogenase B (NAD(+)), catalytic subunit, gene pyrD (MTH_1213), UniProt O27281, EC 1.3.1.14
  (S)-dihydroorotate + NAD(+) = orotate + NADH + H(+) [RHEA:13513]
  Cofactors: FMN
  Location: Cytoplasm
  Function: Catalyzes the conversion of dihydroorotate to orotate with NAD(+) as electron acceptor.
Step 1 of 1: Probable dihydroorotate dehydrogenase B (NAD(+)), electron transfer subunit, gene pyrK (MTH_1212), UniProt O27280
  Cofactors: [2Fe-2S] cluster, FAD
  Function: Responsible for channeling the electrons from the oxidation of dihydroorotate from the FMN redox center in the PyrD type B subunit to the ultimate electron acceptor NAD(+).
  Evidence for the pathway: by sequence model

Sub-pathway: UMP from orotate
Step 1 of 2: Orotate phosphoribosyltransferase, gene pyrE (MTH_1860), UniProt O27888, EC 2.4.2.10
  orotidine 5'-phosphate + diphosphate = orotate + 5-phospho-alpha-D-ribose 1-diphosphate [RHEA:10380]
  Cofactors: Mg(2+)
  Evidence for the pathway: by sequence model
Step 2 of 2: Orotidine 5'-phosphate decarboxylase, gene pyrF (MTH_129), UniProt O26232, EC 4.1.1.23
  orotidine 5'-phosphate + H(+) = UMP + CO2 [RHEA:11596]

Pathway: UMP biosynthesis via de novo pathway (pyrimidine metabolism) in Methanothermobacter thermautotrophicus (strain ATCC 29096 / DSM 1053 / JCM 10044 / NBRC 100330 / Delta H) (Methanobacterium thermoautotrophicum).
